Organism: Homo sapiens
Source: miRTarBase
Content: experimentally tested microRNA to target interactions; genes are those of the organism named

Repressed targets with strong evidence (1):
- MCL1 (MCL1 apoptosis regulator, BCL2 family member): Luciferase reporter assay, Western blot (site auAGUUGACUUUUAACCAACCACCa); PMID 20829195

Weak evidence from HITS-CLIP, PMID 19536157 (3):
- SDR9C7 (short chain dehydrogenase/reductase family 9C member 7)
- ELN (elastin)
- STARD8 (StAR related lipid transfer domain containing 8)

Weak evidence from HITS-CLIP, PMID 23313552 (2):
- TM4SF1 (transmembrane 4 L six family member 1)
- PRICKLE4 (prickle planar cell polarity protein 4)

Weak evidence from HITS-CLIP, PMID 23706177 (1):
- BLOC1S3 (biogenesis of lysosomal organelles complex 1 subunit 3)

Weak evidence from HITS-CLIP, PMID 23824327 (8):
SPINDOC, ZNF724, CRISP1, HAUS5, EMC1, SLC38A7, TMEM170B, PDE11A

Weak evidence from HITS-CLIP, PMID 24906430 (1):
CDK15

Weak evidence from HITS-CLIP, PMID 27418678 (3):
TNIP3 DPP9 ACTC1

Weak evidence from PAR-CLIP, PMID 20371350 (9):
ENTPD4, ARID1A, DMRT2, PIGP, PPIC, TRIM21, OR9Q1, TRIM38, SLC37A4

Weak evidence from PAR-CLIP, PMID 21572407 (4):
- CNKSR3 (CNKSR family member 3)
- LIN28B (lin-28 RNA binding posttranscriptional regulator B)
- RBBP6 (RB binding protein 6, ubiquitin ligase)
- ROBO1 (roundabout guidance receptor 1)

Weak evidence from PAR-CLIP, PMID 22012620 (4):
- ZNF552 (zinc finger protein 552)
- YWHAE (tyrosine 3-monooxygenase/tryptophan 5-monooxygenase activation protein epsilon)
- ZFP14 (ZFP14 zinc finger protein)
- CRIM1 (cysteine rich transmembrane BMP regulator 1)

Weak evidence from PAR-CLIP, PMID 23446348 (3):
SGPL1, VPS8, H3C4

Weak evidence from PAR-CLIP, PMID 23592263 (16):
AMER1, BBC3, CEBPD, CNNM4, CRTC2, DDX39B, FRMPD3, MIGA2, MTRF1L, PEG10, POTEG, POTEM, PPIA, RUBCN, SF3B3, UBE2F

Weak evidence from PAR-CLIP, PMID 24398324 (3):
- EPHB4 (EPH receptor B4)
- S100A11 (S100 calcium binding protein A11)
- USP53 (ubiquitin specific peptidase 53)

Weak evidence from PAR-CLIP, PMID 26701625 (7):
CCND1, CRKL, KPNA6, SGMS1, SIRPA, TTLL12, ZNF609

Weak evidence from PAR-CLIP, PMID 27292025 (5):
- GEN1 (GEN1 structure-specific endonuclease)
- MDM4 (MDM4 regulator of p53)
- NDST3 (N-deacetylase and N-sulfotransferase 3)
- RPL14 (ribosomal protein L14)
- ZNF394 (zinc finger protein 394)

microRNA: hsa-miR-876-3p
